Atrazine
Alligator mississippiensis, Comparative Toxicogenomics Database, MeSH D001280

Interactions in context:
- Atrazine inhibits the reaction [Estradiol binds to ESR1 protein] (PMID 9118873)
- Atrazine inhibits the reaction [Promegestone binds to PGR protein] (PMID 9118873)
